Type: protein
Organism: Homo sapiens

Targets:
[this protein] is a component of Muscle-type nicotinic acetylcholine receptor complex, alpha1-beta1-delta-epsilon (complex). PMID 15701510
[this protein] is a component of Muscle-type nicotinic acetylcholine receptor complex, alpha1-beta1-delta-gamma (complex). PMID 15701510

Regulator: CHRND
Identifier: Q07001
Protein name: Acetylcholine receptor subunit delta